Possible Homo sapiens genes, matched automatically to the figure's text: APEX1, HMOX2, MIOX

Caption: biosynthetic and recycling pathways in plants: l-Gal pathway, reactions 1 to 9; l-gulose pathway, reactions 1 to 5 and 10 to 13; d-galacturonate pathway, reactions 14 to 16; myoinositol/glucuronate pathway, reactions 17 to 21; recycling pathway, reactions 22 to 27. Reactions with question marks are yet to be identified. Numbered reactions are as follows: 1, Glc-6-P isomerase; 2, Man-6-P isomerase (PMI; 5.3.1.8); 3, phosphomannomutase (PMM; 5.4.2.8); 4, GDP-d-Man pyrophosphorylase (GMP; 2.7.7.13); 5, GDP-d-Man 3′,5′-epimerase (GME; 5.1.3.18); 6, GDP-l-Gal-phosphorylase (VTC2 or GGP; 2.7.7.69); 7, l-Gal-1-P phosphatase (VTC4 or GPP; 3.1.3.25); 8, l-Gal dehydrogenase (GalDH; 1.1.1.48); 9, l-galactono-1,4-lactone dehydrogenase (GLDH; 1.3.2.3); 10, nucleotide pyrophosphatase or sugar-1-phosphate guanyltransferase; 11, sugar phosphatase; 12, sugar dehydrogenase; 13, l-gulono-1,4-lactone oxidase ( 1.1.3.8); 14, d-galacturonate-1-phosphate uridyltransferase and d-galacturonate-1-phosphate phosphatase (possible); 15, d-galacturonate reductase (GalUR; 1.1.1.n9); 16, aldonolactonase; 17, myoinositol oxygenase (MIOX; 1.13.99.1); 18, d-glucuronate reductase ( 1.1.1.19); 19, l-gulonolactonase; 20, d-glucuronate-1-phosphate uridyltransferase; 21, d-glucurono-1-phosphate phosphatase; 22, l-ascorbate peroxidase (APX; 1.11.1.11); 23, l-ascorbate oxidase (AO; 1.10.3.3); 24, monodehydroascorbate reductase (; 1.6.5.4); 25, dehydroascorbate reductase (; 1.8.5.1); 26, reductase (GR; 1.8.1.7). [See online article for color version of this figure.]
Paper: Allelic Variation in Paralogs of GDP-l-Galactose Phosphorylase Is a Major Determinant of Vitamin C Concentrations in Apple Fruit. Ifigeneia Mellidou, et al. Plant Physiol. 2012 Nov;160(3):1613-1629. PMC3490610, F1
Pathway figure: Allelic Variation in Paralogs of GDP-l-Galactose Phosphorylase Is a Major Determinant of Vitamin C Concentrations in Apple Fruit
